Tetrahydrofolate interconversion in Synechococcus sp. (strain ATCC 27144 / PCC 6301 / SAUG 1402/1) (Anacystis nidulans)

Class: One-carbon metabolism

Member: Bifunctional protein FolD, gene folD (syc0759_d), UniProt Q5N421, EC 1.5.1.5, 3.5.4.9
  (6R)-5,10-methylene-5,6,7,8-tetrahydrofolate + NADP(+) = (6R)-5,10-methenyltetrahydrofolate + NADPH [RHEA:22812]
  (6R)-5,10-methenyltetrahydrofolate + H2O = (6R)-10-formyltetrahydrofolate + H(+) [RHEA:23700]
  Function: Catalyzes the oxidation of 5,10-methylenetetrahydrofolate to 5,10-methenyltetrahydrofolate and then the hydrolysis of 5,10-methenyltetrahydrofolate to 10-formyltetrahydrofolate.
  Evidence for the pathway: by sequence model
Member: Serine hydroxymethyltransferase, gene glyA (syc1231_d), UniProt Q5N2P9, EC 2.1.2.1
  (6R)-5,10-methylene-5,6,7,8-tetrahydrofolate + glycine + H2O = (6S)-5,6,7,8-tetrahydrofolate + L-serine [RHEA:15481]
  Cofactors: pyridoxal 5'-phosphate
  Location: Cytoplasm
  Function: Catalyzes the reversible interconversion of serine and glycine with tetrahydrofolate (THF) serving as the one-carbon carrier. This reaction serves as the major source of one-carbon groups required for the biosynthesis of purines, thymidylate, methionine, and other important biomolecules. Also exhibits THF-independent aldolase activity toward beta-hydroxyamino acids, producing glycine and aldehydes, via a retro-aldol mechanism.
  Evidence for the pathway: by sequence model
